# cysteine-dependent pyridinium-3,5-bisthiocarboxylic acid mononucleotide synthase
KEGG ortholog K06864
Symbol: larE
EC: 4.4.1.37, 4.4.1.45

## Reactions catalysed
  ATP + Pyridinium-3,5-biscarboxylic acid mononucleotide <=> Diphosphate + 5-Carboxy-1-(5-O-phospho-beta-D-ribofuranosyl)pyridin-1-ium-3-carbonyl adenylate (R12059)
  5-Carboxy-1-(5-O-phospho-beta-D-ribofuranosyl)pyridin-1-ium-3-carbonyl adenylate + [Protein]-L-cysteine <=> AMP + [Protein]-S-[5-carboxy-1-(5-O-phosphono-beta-D-ribofuranosyl)pyridin-1-ium-3-carbonyl]-L-cysteine (R12060)
  [Protein]-S-[5-carboxy-1-(5-O-phosphono-beta-D-ribofuranosyl)pyridin-1-ium-3-carbonyl]-L-cysteine <=> [Protein]-dehydroalanine + Pyridinium-3-carboxy-5-thiocarboxylic acid mononucleotide (R12061)
  [Protein]-L-cysteine + Pyridinium-3,5-biscarboxylic acid mononucleotide + ATP <=> [Protein]-dehydroalanine + Pyridinium-3-carboxy-5-thiocarboxylic acid mononucleotide + AMP + Diphosphate (R12062)
  ATP + Pyridinium-3-carboxy-5-thiocarboxylic acid mononucleotide <=> Diphosphate + 1-(5-O-Phospho-beta-D-ribofuranosyl)-5-(sulfanylcarbonyl)pyridin-1-ium-3-carbonyl adenylate (R12063)
  1-(5-O-Phospho-beta-D-ribofuranosyl)-5-(sulfanylcarbonyl)pyridin-1-ium-3-carbonyl adenylate + [Protein]-L-cysteine <=> AMP + [Protein]-S-[1-(5-O-phosphono-beta-D-ribofuranosyl)-5-(sulfanylcarbonyl)pyridin-1-ium-3-carbonyl]-L-cysteine (R12064)
  [Protein]-S-[1-(5-O-phosphono-beta-D-ribofuranosyl)-5-(sulfanylcarbonyl)pyridin-1-ium-3-carbonyl]-L-cysteine <=> [Protein]-dehydroalanine + Pyridinium-3,5-bisthiocarboxylate mononucleotide (R12065)
  [Protein]-L-cysteine + Pyridinium-3-carboxy-5-thiocarboxylic acid mononucleotide + ATP <=> [Protein]-dehydroalanine + Pyridinium-3,5-biscarboxylic acid mononucleotide + AMP + Diphosphate (R12066)

## Functional classification
  KEGG Orthology (KO) > Not Included in Pathway or Brite > Unclassified: metabolism > Enzymes with EC numbers
  Enzymes > 4. Lyases > 4.4  Carbon-sulfur lyases > 4.4.1  Carbon-sulfur lyases (only sub-subclass identified to date) > 4.4.1.37  intrinsic cysteine-dependent pyridinium-3,5-bisthiocarboxylic acid mononucleotide synthase
  Enzymes > 4. Lyases > 4.4  Carbon-sulfur lyases > 4.4.1  Carbon-sulfur lyases (only sub-subclass identified to date) > 4.4.1.45  extrinsic cysteine-dependent pyridinium-3,5-bisthiocarboxylic acid mononucleotide synthase

## Genes in model organisms
  Synechocystis sp. PCC 6803: slr1717

## Cross-references
  COG: COG1606

## References
  Desguin B et al. Nickel-pincer cofactor biosynthesis involves LarB-catalyzed pyridinium carboxylation and LarE-dependent sacrificial sulfur insertion. Proc Natl Acad Sci U S A 113:5598-603 (2016) doi:10.1073/pnas.1600486113
  Zecchin P et al. Structure-based insights into the mechanism of [4Fe-4S]-dependent sulfur insertase LarE. Protein Sci 33:e4874 (2024) doi:10.1002/pro.4874
